Left side:
- glycyl-L-glutamine [Gly-Gln zwitterion] (outside): CHEBI:74392; formula C7H13N3O4, charge 0; SMILES NC(=O)CC[C@H](NC(=O)C[NH3+])C(=O)[O-]
- ATP [ATP(4−)]: CHEBI:30616; formula C10H12N5O13P3, charge -4; SMILES Nc1ncnc2c1ncn2[C@@H]1O[C@H](COP(=O)([O-])OP(=O)([O-])OP(=O)([O-])[O-])[C@@H](O)[C@H]1O
- H2O [water]: CHEBI:15377; formula H2O, charge 0; SMILES O
Right side:
- glycyl-L-glutamine [Gly-Gln zwitterion] (inside): CHEBI:74392; formula C7H13N3O4, charge 0; SMILES NC(=O)CC[C@H](NC(=O)C[NH3+])C(=O)[O-]
- ADP [ADP(3−)]: CHEBI:456216; formula C10H12N5O10P2, charge -3; SMILES Nc1ncnc2c1ncn2[C@@H]1O[C@H](COP(=O)([O-])OP(=O)([O-])[O-])[C@@H](O)[C@H]1O
- phosphate [hydrogenphosphate]: CHEBI:43474; formula HO4P, charge -2; SMILES O=P([O-])([O-])O
- H(+) [hydron]: CHEBI:15378; formula H, charge 1; SMILES [H+]
Reaction SMILES (left to right): NC(=O)CC[C@H](NC(=O)C[NH3+])C(=O)[O-].NC1=NC=NC2=C1N=CN2[C@@H]1O[C@H](COP(=O)([O-])OP(=O)([O-])OP(=O)([O-])[O-])[C@@H](O)[C@H]1O.[H]O[H]>>NC(=O)CC[C@H](NC(=O)C[NH3+])C(=O)[O-].NC1=NC=NC2=C1N=CN2[C@@H]1O[C@H](COP(=O)([O-])OP(=O)([O-])[O-])[C@@H](O)[C@H]1O.O=P([O-])([O-])O.[H+]
Status: approved, transport across a membrane, chemically balanced.

Literature: PMID:18667554

These participants make up RHEA:37311: glycyl-L-glutamine(out) + ATP + H2O = glycyl-L-glutamine(in) + ADP + phosphate + H(+)
